Heparitin Sulfate
organism not stated, Comparative Toxicogenomics Database, MeSH D006497

Heparitin Sulfate analog binds to protein:
- BMP6, FGF10, FGF18, FGF2, FGF4, FGF7, FGF8, HGF, VEGFA (PMID 14707131)
- FGF1 (PMID 15081013)

Interactions in context:
- [Copper co-treated with APP protein] results in increased degradation of [GPC1 protein binds to Heparitin Sulfate] (PMID 12732622)
- Copper affects the reaction [CP mRNA affects the reaction [[Ascorbic Acid co-treated with Zinc] results in increased degradation of Heparitin Sulfate]] (PMID 14707133)
- CP mRNA affects the reaction [[Ascorbic Acid co-treated with Zinc] results in increased degradation of Heparitin Sulfate] (PMID 14707133)
- Heparitin Sulfate analog promotes the reaction [FGF1 protein results in increased activity of FGFR2 protein alternative form] (PMID 11714710)
- FGF7 protein binds to Heparitin Sulfate binds to FGFR2 protein alternative form (PMID 16315317)
- Heparitin Sulfate analog binds to and results in increased activity of FGF8 protein alternative form (PMID 12077148)
- [Copper co-treated with PRNP protein] results in increased degradation of [GPC1 protein binds to Heparitin Sulfate] (PMID 12732622)
